Caspase-12 and endoplasmic reticulum stress mediate neurotoxicity of pathological prion protein
Caspase-12 and endoplasmic reticulum stress mediate neurotoxicity of pathological prion protein. Claudio Hetz, et al. EMBO J. 2003 Oct 15;22(20):5435-5445. PMC213791, F8

Fig. 8. A working hypothesis for PrPSc-induced apoptosis in neuronal cells. Interaction of PrPSc with an unknown receptor protein activates a signaling pathway, which induces the release of calcium from the ER and ER-stress, as evidenced by the up-regulation of ER chaperones (i.e. Grp58, Grp78 and/or Grp94). ER-stress leads to activation of caspase 12, which in turn cleaves and activates the executioner caspase-3, leading to apoptosis.

Automatic matches of the figure's words to Homo sapiens gene names (unchecked): PDIA3, HSP90B1, HSPA5
